2-carboxy-L-xylonolactone (cpd24091) in ModelSEED biochemistry

formula C6H7O7, charge -1, mass 192.0; SMILES O=C([O-])C1(O)C(=O)O[C@@H](CO)[C@H]1O; InChIKey ZNJUNWARRIXWAA-IKABJLMCSA-M

Synonyms: (4R,5S)-3,4-dihydroxy-5-(hydroxymethyl)-2-oxooxolane-3-carboxylate; 2-carboxy-L-lyxonolactone

MetaCyc CPD-13913; ChEBI 189412

Formed in:
- 2,3-Dioxo-L-gulonate => 2-carboxy-L-xylonolactone (rxn23218)
Consumed in:
- H2O + 2-carboxy-L-xylonolactone => H+ + 2-carboxy-L-threo-pentonate (rxn23219)